Reaction: Undecaprenyl-diphosphate-galactose-rhamnose-mannose-abequose (MNXM1094367) + Undecaprenyl-diphosphate-O-antigene-13x (MNXM148540) = undecaprenyl diphosphate (MNXM1364680) + Undecaprenyl-diphosphate-O-antigene-14x (MNXM148541)
Not balanced or not checked.

The same reaction in each source database:
- BiGG: H+ + Undecaprenyl diphosphate + Undecaprenyl-diphosphate-O-antigene-14x = Undecaprenyl-diphosphate-galactose-rhamnose-mannose-abequose + Undecaprenyl-diphosphate-O-antigene-13x

Names: O antigen polymerase 13 periplasm

Source identifiers: BiGG OAP13pp
MetaNetX MNXR102116
